Pathway figure: Enzymatic reactions and steroid modifications required for DHT synthesis
Paper: Mechanisms of Androgen Receptor Activation in Castration-Resistant Prostate Cancer. Nima Sharifi. Endocrinology. 2013 Nov;154(11):4010-4017. PMC3948917, Figure 1
Text mining of the figure suggests these Homo sapiens genes: CYP17A1

Caption: Enzymatic reactions and steroid modifications required for DHT synthesis. The structure of cholesterol, with carbons 3, 5, and 17 labeled, is shown in the upper left. Modifications of carbons 3 and 5 on the steroid A and B rings are catalyzed by 3βHSD and SRD5A in the adrenal pathways and pregnanes in the backdoor pathways (not shown). Conversion from 17-ketosteroids to 17β-hydroxysteroids is catalyzed by the 17βHSD isoenzymes. The conventional pathway occurs through conversion from DHEA → androstenedione → testosterone → DHT. The dominant adrenal pathway (5α-dione pathway) occurs through DHEA → androstenedione → 5α-dione → DHT. A missense mutation in 3βHSD1 (shaded box) increases flux through a metabolic step (DHEA → androstenedione) that is otherwise rate-limiting in the synthesis of DHT, permitting the development of CRPC. Mutant 3βHSD1 may also regulate metabolic flux through the backdoor pathways (not shown).
